Caption: Endosomal and exosomal changes in the DS brain. Endocytosed material is sorted through early endosomes and late endosomes/MVB for either degradation in lysosomes or exosomal secretion. In DS, where neuronal endosome dysfunction begins before birth, an age-dependent increase in exosome release appears to be a compensatory response to limit the extent of the endosomal pathway pathology that results from DS genetic effects.
Paper: Exosome Production Is Key to Neuronal Endosomal Pathway Integrity in Neurodegenerative Diseases. Paul M. Mathews, et al. Front Neurosci. 2019;13:1347. PMC6920185, F2
Pathway figure: Endosomal and exosomal changes in the DS brain
